Functions of Hantavirus Envelope Glycoproteins during Virus Life Cycle
Hantavirus Gn and Gc Envelope Glycoproteins: Key Structural Units for Virus Cell Entry and Virus Assembly. Nicolás Cifuentes-Muñoz, et al. Viruses. 2014 Apr;6(4):1801-1822. PMC4014721, F2

Functions of Hantavirus Envelope Glycoproteins during Virus Life Cycle. Once hantavirus particles attach to cell surface receptors by one, or both glycoproteins (1) they are uptaken by clathrin-mediated endocytosis (2a) or alternatively by other pathways that do not involve clathrin (2b). After virus particle uptake, the viral glycoproteins dissociate at one point from cellular receptors (3). Virus particles traffic down through the endocytic pathway until the low pH of endosomes, and possibly other cellular factors, trigger the Gc-mediated virus-cell membrane fusion process, releasing RNCs to the cytosol (4). After the transcription/replication of the viral genome and the synthesis of new viral proteins have taken place (5), the glycoproteins accumulate at internal membranes, where they can mediate virus assembly and budding (6a) and egress through the secretory pathway (7). Alternatively, new viruses may assemble and bud directly from the plasma membrane (6b). E.E. indicates early endosome, L.E. indicates late endosome.

Text mining of the figure suggests these Homo sapiens genes: CLTC, CLTA, CLTB
